Relations of Homo sapiens DPH6-DT in Comparative Toxicogenomics Database, through Pathway Commons

DPH6-DT is affected by bisphenol A [PMID 31601247]; fulvestrant [PMID 31601247]; propofol [PMID 35238236]; rotenone [PMID 29955902]; sodium arsenite [PMID 34032870].